Nikolopoulou2018 - Tumour-immune dynamics with an immune checkpoint inhibitor (BioModels MODEL1908270001)

This is a mathematical model investigating the effects of continuous and intermittent PD-L1 and anti-PD-L1 therapy upon tumor-immune dynamics.
Publication: Tumour-immune dynamics with an immune checkpoint inhibitor | Nikolopoulou, E., Johnson, L.R., Harris, D., Nagy, J.D., Stites, E.C., Kuang, Y. | Letters in Biomathematics , 6/ 2018 , Volume 5 , Issue SUP1 , pages: S137-S159 , DOI: 10.1080/23737867.2018.1440978 | School of Mathematical & Statistical Sciences, Arizona State University, Tempe, AZ, United States | The use of immune checkpoint inhibitors is becoming more commonplace in clinical trials across the nation. Two important factors in the tumour-immune response are the checkpoint protein programmed death-1 (PD-1) and its ligand PD-L1. We propose a mathematical tumour-immune model using a system of ordinary differential equations to study dynamics with and without the use of anti-PD-1. A sensitivity analysis is conducted, and series of simulations are performed to investigate the effects of intermittent and continuous treatments on the tumour-immune dynamics. We consider the system without the anti-PD-1 drug to conduct a mathematical analysis to determine the stability of the tumour-free and tumorous equilibria. Through simulations, we found that a normally functioning immune system may control tumour. We observe treatment with anti-PD-1 alone may not be sufficient to eradicate tumour cells. Therefore, it may be beneficial to combine single agent treatments with additional therapies to obtain a better antitumour response.

Format: SBML (L2V4)

Annotations: hasProperty (2 statements); isDescribedBy (1 statement)